Dynll2 (MGI:MGI:1915347)
Organism: Mus musculus
Type: Gene Ontology causal activity model

Annotated activities:
- Dynll2 has protein binding; input Bmf [PMID 14561217]
- Dynll2 has protein binding; input Dync2i2 [PMID 25294941]
Other statements:
- Dynll2 (part of cytoplasmic dynein complex) [PMID 25294941]